Caption: Cooperative role of ROS and NO in angiogenesis. (A) Generation of VEGF by macrophages. Both ROS (red pathways) and NO (blue pathways) generated during hypoxia/inflammation can decrease PHD activity, which activates the HIF pathway as well as the NF-κB pathway. The HIF pathway leads to transcription of VEGF. The NF-κB pathway leads to transcription of inflammatory cytokines. During the inflammatory response the NF-κB predominates, and during the resolution of the inflammatory response the HIF pathway predominates. NO modulates both pathways at several points, being stimulatory in the HIF pathway and inhibitory in the NF-κB pathway. (B) Initiation of angiogenesis: endothelial destabilization. VEGF derived from macrophages or recruited endothelial progenitor cells (EPC) interacts with VEGF receptor (VEGFR) on selected endothelial “tip” cells to initiate cell migration. VEGFR ligation activates both eNOS and NOX to generate NO and superoxide, respectively. NO (blue pathways) is involved in (1) loosening of the adherens junctions and (2) MMP activation and TIMP inhibition to facilitate degradation of the ECM. Superoxide (red pathways) is involved in (1) formation of lamellipodia and (2) cyclic alterations in the strength of focal adhesion complexes (FACs). The migratory tip cells are followed by hyperpermeable (destabilized junctions) stalk cells.
Paper: Role of reactive oxygen and nitrogen species in the vascular responses to inflammation. Peter R. Kvietys, et al. Free Radic Biol Med. ;52(3):556-592. PMC3348846, Fig. 4
Pathway figure: Cooperative role of ROS and NO in angiogenesis
